diethyl 2-((3-dimethylcarbamoyl-4-((4'-trifluoromethylbiphenyl-2-carbonyl)amino)phenyl)acetyloxymethyl)-2-phenylmalonate
Rattus norvegicus, Comparative Toxicogenomics Database, MeSH C556241

Diethyl 2-((3-dimethylcarbamoyl-4-((4'-trifluoromethylbiphenyl-2-carbonyl)amino)phenyl)acetyloxymethyl)-2-phenylmalonate results in decreased activity of protein:
- Mttp (PMID 20974698)

Effects on cell and tissue processes:
- diethyl 2-((3-dimethylcarbamoyl-4-((4'-trifluoromethylbiphenyl-2-carbonyl)amino)phenyl)acetyloxymethyl)-2-phenylmalonate results in increased L-alanine:2-oxoglutarate aminotransferase activity, in Plasma (PMID 34987138)
